A KEGG ortholog group

[Reactions catalysed]
- Chorismate <=> Prephenate (R01715)

[Pathways]
- Phenylalanine, tyrosine and tryptophan biosynthesis (map00400)
- Metabolic pathways (map01100)
- Biosynthesis of secondary metabolites (map01110)
- Biosynthesis of amino acids (map01230)

[Modules]
- Phenylalanine biosynthesis, chorismate => phenylpyruvate => phenylalanine (M00024)
- Tyrosine biosynthesis, chorismate => HPP => tyrosine (M00025)

[Functional classification]
- Enzymes > 5. Isomerases > 5.4  Intramolecular transferases > 5.4.99  Transferring other groups > 5.4.99.5  this ortholog

The ortholog described above: chorismate mutase
KEGG ortholog K06209
Symbol: pheB
EC: 5.4.99.5

[Genes in model organisms]
- Bacillus subtilis subsp. subtilis 168: pheB

[Cross-references]
- COG: COG4492
